Left side:
- perivine [perivine(1+)]: CHEBI:194556; formula C20H23N2O3, charge 1; SMILES C/C=C1/C[NH2+][C@H]2Cc3c([nH]c4ccccc34)C(=O)C[C@@H]1[C@@H]2C(=O)OC
- S-adenosyl-L-methionine [S-adenosyl-L-methionine zwitterion]: CHEBI:59789; formula C15H23N6O5S, charge 1; SMILES C[S+](CC[C@H]([NH3+])C(=O)[O-])C[C@H]1O[C@@H](n2cnc3c(N)ncnc32)[C@H](O)[C@@H]1O
Right side:
- vobasine: CHEBI:10015; formula C21H24N2O3, charge 0; SMILES C/C=C1/CN(C)[C@H]2Cc3c([nH]c4ccccc34)C(=O)C[C@@H]1[C@@H]2C(=O)OC
- S-adenosyl-L-homocysteine [S-adenosyl-L-homocysteine zwitterion]: CHEBI:57856; formula C14H20N6O5S, charge 0; SMILES Nc1ncnc2c1ncn2[C@@H]1O[C@H](CSCC[C@H]([NH3+])C(=O)[O-])[C@@H](O)[C@H]1O
- 2 x H(+) [hydron]: CHEBI:15378; formula H, charge 1; SMILES [H+]
Reaction SMILES (left to right): [H]/C(C)=C1\C[NH2+][C@@]2([H])C/C3=C(/NC4=CC=CC=C43)C(=O)C[C@]1([H])[C@]2([H])C(=O)OC.C[S+](CC[C@H]([NH3+])C(=O)[O-])C[C@H]1O[C@@H](N2C=NC3=C2N=CN=C3N)[C@H](O)[C@@H]1O>>[H]/C(C)=C1\CN(C)[C@@]2([H])C/C3=C(/NC4=CC=CC=C43)C(=O)C[C@]1([H])[C@]2([H])C(=O)OC.NC1=NC=NC2=C1N=CN2[C@@H]1O[C@H](CSCC[C@H]([NH3+])C(=O)[O-])[C@@H](O)[C@H]1O.[H+].[H+]
Status: approved, chemically balanced.

Enzymes curated in Swiss-Prot (1 proteins, 1 organisms):
- Catharanthus roseus (Madagascar periwinkle) (Vinca rosea): PeNMT, Perivine-Nbeta-methyltransferase (A0A8X8M505; physiological direction left-to-right; experimental; PMID:35671807)

Literature: PMID:35671807

These participants make up RHEA:76147: perivine + S-adenosyl-L-methionine = vobasine + S-adenosyl-L-homocysteine + 2 H(+)
